MNXR120397: reaction in the MetaNetX namespace

Reaction: 2 a ferrohemoglobin + 3 H(+) + hydroxylamine = 2 a ferrihemoglobin + NH4(+) + H2O
Mass and charge balanced.
EC numbers: 1.7.2

The same reaction in each source database:
- MetaCyc RXN-16809: 2 a ferrihemoglobin + ammonium + OH- <= 2 a ferrohemoglobin + hydroxylamine + 2 H+
- ModelSEED rxn46611: H2O + NH3 + 2 Ferrihemoglobins = 3 H+ + Hydroxylamine + 2 Ferrohemoglobins
